CRYBB3 (crystallin, beta B3)
Signalling relations curated in SPIKE. Organism: Homo sapiens.

Interacts with: CRYBA2 (Y2H) [PMID 17662718]; GRB2 [PMID 17474147]; CRYBB3 (Y2H) [PMID 17662718]; CRYBB3 (Y2H) [PMID 17662718]